References for The ATP-gated P2X Receptor Cation Channel (P2X Receptor) Family (TC 1.A.7)

and Li GH. (2015). Geometric rules of channel gating inferred from computational models of the P2X receptor transmembrane domain. J Mol Graph Model. 61:107-114.
Acuña-Castillo, C., A. Escobar, M. García-Gómez, V.C. Bachelet, J.P. Huidobro-Toro, D. Sauma, and C. Barrera-Avalos. (2024). P2X7 Receptor in Dendritic Cells and Macrophages: Implications in Antigen Presentation and T Lymphocyte Activation. Int J Mol Sci 25:.
Alexander, S.P.H. and J.A. Peters. (1997). Receptor and ion channel nomenclature supplement. Trends Pharmacol. Sci. 18: 65-68.
Allsopp, R.C. and R.J. Evans. (2011). The Intracellular Amino Terminus Plays a Dominant Role in Desensitization of ATP-gated P2X Receptor Ion Channels. J. Biol. Chem. 286: 44691-44701.
Allsopp, R.C., S. El Ajouz, R. Schmid, and R.J. Evans. (2011). Cysteine scanning mutagenesis (residues Glu52-Gly96) of the human P2X1 receptor for ATP: mapping agonist binding and channel gating. J. Biol. Chem. 286: 29207-29217.
Allsopp, R.C., U. Lalo, and R.J. Evans. (2010). Lipid raft association and cholesterol sensitivity of P2X1-4 receptors for ATP: chimeras and point mutants identify intracellular amino-terminal residues involved in lipid regulation of P2X1 receptors. J. Biol. Chem. 285: 32770-32777.
Antonio, L.S., A.P. Stewart, W.A. Varanda, and J.M. Edwardson. (2014). Identification of P2X2/P2X4/P2X6 heterotrimeric receptors using atomic force microscopy (AFM) imaging. FEBS Lett. 588: 2125-2128.
Aquino, P.E.A., E.A. Siqueira, L.C.F. Paes, E.P. Magalhães, T.M. Barbosa, M.A.J. Carvalho, F.V.C.S. Azul, I.R. Lustosa, M. Mottin, T.L. Sampaio, A.M.C. Martins, E.R. Silveira, and G.S.B. Viana. (2022). N-Methyl-(2S, 4R)-trans-4-hydroxy-L-proline, the major bioactive compound from Sideroxylon obtusifolium, attenuates pilocarpine-induced injury in cultured astrocytes. Braz J Med Biol Res 55: e12381.
Aschrafi, A., S. Sadtler, C. Niculescu, J. Rettinger, and G. Schmalzing. (2004). Trimeric architecture of homomeric P2X2 and heteromeric P2X1+2 receptor subtypes. J. Mol. Biol. 342: 333-343.
Baines, A., K. Parkinson, J.A. Sim, L. Bragg, C.R. Thompson, and R.A. North. (2013). Functional properties of five Dictyostelium discoideum P2X receptors. J. Biol. Chem. 288: 20992-21000.
Bennetts, F.M., H. Venugopal, A. Glukhova, J.I. Mobbs, S. Ventura, and D.M. Thal. (2024). Structural insights into the human P2X1 receptor and ligand interactions. Nat Commun 15: 8418.
Bernier, L.P., D. Blais, E. Boué-Grabot, and P. Séguéla. (2012). A Dual Polybasic Motif Determines Phosphoinositide Binding and Regulation in the P2X Channel Family. PLoS One 7: e40595.
Bianchi, C., B. Alvarez-Castelao, &.#.1.9.3.;. Sebastián-Serrano, C. Di Lauro, L. Soria-Tobar, A. Nicke, T. Engel, and M. Díaz-Hernández. (2023). P2X7 receptor inhibition ameliorates ubiquitin-proteasome system dysfunction associated with Alzheimer''s disease. Alzheimers Res Ther 15: 105.
Bin Dayel, A.F., A.S. Alonazi, T.K. Alshammari, and N.M. Alrasheed. (2023). P2X7 purinergic receptor: A potential target in heart diseases (Review). Mol Med Rep 27:.
Browne, L.E., L. Cao, H.E. Broomhead, L. Bragg, W.J. Wilkinson, and R.A. North. (2011). P2X receptor channels show threefold symmetry in ionic charge selectivity and unitary conductance. Nat Neurosci 14: 17-18.
Browne, L.E., V. Compan, L. Bragg, and R.A. North. (2013). P2X7 receptor channels allow direct permeation of nanometer-sized dyes. J. Neurosci. 33: 3557-3566.
Brünings, X., R. Schmauder, R. Mrowka, K. Benndorf, and C. Sattler. (2024). Subtype-Specific Ligand Binding and Activation Gating in Homomeric and Heteromeric P2X Receptors. Biomolecules 14:.
Burnstock, G. and C. Kennedy. (2011). P2X receptors in health and disease. Adv Pharmacol 61: 333-372.
Caseley, E.A., S.P. Muench, and L.H. Jiang. (2016). Conformational changes during human P2X7 receptor activation examined by structural modelling and cysteine-based cross-linking studies. Purinergic Signal. [Epub: Ahead of Print]
Cevoli, F., B. Arnould, F.A. Peralta, and T. Grutter. (2023). Untangling Macropore Formation and Current Facilitation in P2X7. Int J Mol Sci 24:.
Charras, A., S.R. Hofmann, A. Cox, F. Schulze, S. Russ, S. Northey, X. Liu, Y. Fang, S. Haldenby, H. Hartmann, A.G. Bassuk, A. Carvalho, F. Sposito, L. Grinstein, A. Rösen-Wolff, A. Meyer-Bahlburg, M.W. Beresford, E. Lainka, D. Foell, H. Wittkowski, H.J. Girschick, H. Morbach, S. Uebe, U. Hüffmeier, P.J. Ferguson, and C.M. Hedrich. (2024). P2RX7 gene variants associate with altered inflammasome assembly and reduced pyroptosis in chronic nonbacterial osteomyelitis (CNO). J Autoimmun 144: 103183.
Coddou C., Yan Z. and Stojilkovic SS. (2015). Role of domain calcium in purinergic P2X2 receptor channel desensitization. Am J Physiol Cell Physiol. 308(9):C729-36.
Coddou, C., Z. Yan, T. Obsil, J.P. Huidobro-Toro, and S.S. Stojilkovic. (2011). Activation and regulation of purinergic P2X receptor channels. Pharmacol Rev 63: 641-683.
Dal Ben, D., M. Buccioni, C. Lambertucci, G. Marucci, A. Thomas, and R. Volpini. (2015). Purinergic P2X receptors: structural models and analysis of ligand-target interaction. Eur J Med Chem 89: 561-580.
Davies, D.L., L. Asatryan, S.T. Kuo, J.J. Woodward, B.F. King, R.L. Alkana, C. Xiao, J.H. Ye, H. Sun, L. Zhang, X.Q. Hu, V. Hayrapetyan, D.M. Lovinger, and T.K. Machu. (2006). Effects of ethanol on adenosine 5''-triphosphate-gated purinergic and 5-hydroxytryptamine receptors. Alcohol Clin Exp Res 30: 349-358.
de Souza CA., Teixeira PC., Faria RX., Krylova O., Pohl P. and Alves LA. (2012). A consensus segment in the M2 domain of the hP2X(7) receptor shows ion channel activity in planar lipid bilayers and in biological membranes. Biochim Biophys Acta. 1818(1):64-71.
de Torre-Minguela, C., M. Barberà-Cremades, A.I. Gómez, F. Martín-Sánchez, and P. Pelegrín. (2016). Macrophage activation and polarization modify P2X7 receptor secretome influencing the inflammatory process. Sci Rep 6: 22586.
Di Virgilio, F., A.L. Giuliani, V. Vultaggio-Poma, S. Falzoni, and A.C. Sarti. (2018). Non-nucleotide Agonists Triggering P2X7 Receptor Activation and Pore Formation. Front Pharmacol 9: 39.
Di Virgilio, F., V. Vultaggio-Poma, S. Falzoni, and A.L. Giuliani. (2023). The Coming of Age of the P2X7 Receptor in Diagnostic Medicine. Int J Mol Sci 24:.
Du J., Dong H. and Zhou HX. (2012). Size matters in activation/inhibition of ligand-gated ion channels. Trends Pharmacol Sci. 33(9):482-93.
Du, J., H. Dong, and H.X. Zhou. (2012). Gating mechanism of a P2X4 receptor developed from normal mode analysis and molecular dynamics simulations. Proc. Natl. Acad. Sci. USA 109: 4140-4145.
Durner, A., E. Durner, and A. Nicke. (2023). Improved ANAP incorporation and VCF analysis reveals details of P2X7 current facilitation and a limited conformational interplay between ATP binding and the intracellular ballast domain. Elife 12:. [Epub: Ahead of Print]
Engel, T. (2023). The P2X7 Receptor as a Mechanistic Biomarker for Epilepsy. Int J Mol Sci 24:.
Fabbretti E. and Nistri A. (2012). Regulation of P2X3 receptor structure and function. CNS Neurol Disord Drug Targets. 11(6):687-98.
Fang, M. and R. Lai. (2024). The price of P2X7R freedom is neuroinflammation. Immunity 57: 401-403.
Feng, Y.H., X. Li, L. Wang, L. Zhou, and G.I. Gorodeski. (2006). A truncated P2X7 receptor variant (P2X7-j) endogenously expressed in cervical cancer cells antagonizes the full-length P2X7 receptor through hetero-oligomerization. J. Biol. Chem. 281: 17228-17237.
Feske, S., F. Colucci, and W.A. Coetzee. (2024). Do K channels have a role in immunity? Front Immunol 15: 1484971.
Fountain, S.J., K. Parkinson, M.T. Young, L. Cao, C.R. Thompson, and R.A. North. (2007). An intracellular P2X receptor required for osmoregulation in Dictyostelium discoideum. Nature. 448: 200-203.
Fountain, S.J., L. Cao, M.T. Young, and R.A. North. (2008). Permeation Properties of a P2X Receptor in the Green Algae Ostreococcus tauri. J. Biol. Chem. 283: 15122-15126.
Franklin, K.M., L. Asatryan, M.W. Jakowec, J.R. Trudell, R.L. Bell, and D.L. Davies. (2014). P2X4 receptors (P2X4Rs) represent a novel target for the development of drugs to prevent and/or treat alcohol use disorders. Front Neurosci 8: 176.
Gao C., Yu Q., Xu H., Zhang L., Liu J., Jie Y., Ma W., Samways DS. and Li Z. (2015). Roles of the lateral fenestration residues of the P2X(4) receptor that contribute to the channel function and the deactivation effect of ivermectin. Purinergic Signal. 11(2):229-38.
Gao, X.F., J.F. Feng, W. Wang, Z.H. Xiang, X.J. Liu, C. Zhu, Z.X. Tang, X.Z. Dong, and C. He. (2015). Pirt reduces bladder overactivity by inhibiting purinergic receptor P2X3. Nat Commun 6: 7650.
George, B., K.J. Swartz, and M. Li. (2019). Hearing loss mutations alter the functional properties of human P2X2 receptor channels through distinct mechanisms. Proc. Natl. Acad. Sci. USA 116: 22862-22871.
Habermacher, C., A. Martz, N. Calimet, D. Lemoine, L. Peverini, A. Specht, M. Cecchini, and T. Grutter. (2016). Photo-switchable tweezers illuminate pore-opening motions of an ATP-gated P2X ion channel. Elife 5:.
Hattori M. and Gouaux E. (2012). Molecular mechanism of ATP binding and ion channel activation in P2X receptors. Nature. 485(7397):207-12.
He, Y.Q., J. Chen, X.J. Lu, and Y.H. Shi. (2013). Characterization of P2X7R and its function in the macrophages of ayu, Plecoglossus altivelis. PLoS One 8: e57505.
Hirayama, Y., H.P.N. Le, H. Hashimoto, I. Ishii, S. Koizumi, and N. Anzai. (2024). Preconditioning-induced facilitation of lactate release from astrocytes is essential for brain ischemic tolerance. eNeuro. [Epub: Ahead of Print]
Illes, P. (2020). P2X7 Receptors Amplify CNS Damage in Neurodegenerative Diseases. Int J Mol Sci 21:.
Illes, P., C.E. Müller, K.A. Jacobson, T. Grutter, A. Nicke, S.J. Fountain, C. Kennedy, G. Schmalzing, M.F. Jarvis, S.S. Stojilkovic, B.F. King, and F. Di Virgilio. (2020). Update of P2X receptor properties and their pharmacology: IUPHAR Review 30. Br J Pharmacol. [Epub: Ahead of Print]
Ilyaskin, A.V., F. Sure, V. Nesterov, S. Haerteis, and C. Korbmacher. (2019). Bile acids inhibit human purinergic receptor P2X4 in a heterologous expression system. J Gen Physiol. [Epub: Ahead of Print]
Jacobson, K.A. and D. Salvemini. (2023). Editorial: Small molecules and biologics for future purinergic therapeutics. Purinergic Signal 19: 465-466.
Janks, L., R.S. Sprague, and T.M. Egan. (2019). ATP-Gated P2X7 Receptors Require Chloride Channels To Promote Inflammation in Human Macrophages. J Immunol 202: 883-898.
Jelínkova, I., V. Vávra, M. Jindrichova, T. Obsil, H.W. Zemkova, H. Zemkova, and S.S. Stojilkovic. (2008). Identification of P2X(4) receptor transmembrane residues contributing to channel gating and interaction with ivermectin. Pflugers Arch 456: 939-950.
Jiang, L.H., F. Rassendren, A. Surprenant, and R.A. North. (2000). Identification of amino acid residues contributing to the ATP-binding site of a purinergic P2X receptor. J. Biol. Chem. 275: 34190-34196.
Jindrichova M., Bhattacharya A., Rupert M., Skopek P., Obsil T. and Zemkova H. (2015). Functional characterization of mutants in the transmembrane domains of the rat P2X7 receptor that regulate pore conductivity and agonist sensitivity. J Neurochem. 133(6):815-27.
Jindrichova, M., K. Khafizov, A. Skorinkin, D. Fayuk, G. Bart, H. Zemkova, and R. Giniatullin. (2011). Highly conserved tyrosine 37 stabilizes desensitized states and restricts calcium permeability of ATP-gated P2X3 receptor. J Neurochem 119: 676-685.
Kannan, P., M.P. Nanda Kumar, N. Rathinam, D.T. Kumar, and M. Ramasamy. (2023). Elucidating the mutational impact in causing Niemann-Pick disease type C: an approach. J Biomol Struct Dyn 41: 8561-8570.
Karasawa, A., K. Michalski, P. Mikhelzon, and T. Kawate. (2017). The P2X7 receptor forms a dye-permeable pore independent of its intracellular domain but dependent on membrane lipid composition. Elife 6:.
Kawate, T. (2017). P2X Receptor Activation. Adv Exp Med Biol. [Epub: Ahead of Print]
Kawate, T., J.C. Michel, W.T. Birdsong, and E. Gouaux. (2009). Crystal structure of the ATP-gated P2X(4) ion channel in the closed state. Nature 460: 592-598.
Kawate, T., J.L. Robertson, M. Li, S.D. Silberberg, and K.J. Swartz. (2011). Ion access pathway to the transmembrane pore in P2X receptor channels. J Gen Physiol 137: 579-590.
Keceli B. and Kubo Y. (2014). Voltage- and ATP-dependent structural rearrangements of the P2X2 receptor associated with the gating of the pore. J Physiol. 592(Pt 21):4657-76.
Khalafalla, M.G., L.T. Woods, J.M. Camden, A.A. Khan, K.H. Limesand, M.J. Petris, L. Erb, and G.A. Weisman. (2017). P2X7 receptor antagonism prevents IL-1β release from salivary epithelial cells and reduces inflammation in a mouse model of autoimmune exocrinopathy. J. Biol. Chem. [Epub: Ahead of Print]
Kracun S., Chaptal V., Abramson J. and Khakh BS. (2010). Gated access to the pore of a P2X receptor: structural implications for closed-open transitions. J Biol Chem. 285(13):10110-21.
Kristof, Z., D. Szabo, B. Sperlagh, D. Torok, and X. Gonda. (2025). From Childhood Woes to Adult Blues: Unmasking the Role of Early Traumas, P2X7 Receptor, and Neuroinflammation in Anxiety and Depression. Int J Mol Sci 26:.
Kristof, Z., Z. Gal, D. Torok, N. Eszlari, S. Sutori, B. Erdelyi-Hamza, P. Petschner, B. Sperlagh, I.M. Anderson, J.F.W. Deakin, G. Bagdy, G. Juhasz, and X. Gonda. (2023). Variation along P2RX7 interacts with early traumas on severity of anxiety suggesting a role for neuroinflammation. Sci Rep 13: 7757.
Kumar, M., K. Singh, J. Joshi, S. Sharma, A. Kumar, K. Irungbam, M. Mahawar, and M. Saini. (2025). Mechanistic insights into Alpha-Synuclein binding to P2RX7: A molecular dynamic and docking study. PLoS One 20: e0319098.
Lara, R., E. Adinolfi, C.A. Harwood, M. Philpott, J.A. Barden, F. Di Virgilio, and S. McNulty. (2020). P2X7 in Cancer: From Molecular Mechanisms to Therapeutics. Front Pharmacol 11: 793.
Latapiat, V., F.E. Rodríguez, F. Godoy, F.A. Montenegro, N.P. Barrera, and J.P. Huidobro-Toro. (2017). P2X4 Receptorand Electrophysiological Approaches Reveal Insights of Ivermectin and Zinc Allosteric Modulation. Front Pharmacol 8: 918.
Lataro, R.M., D.J.A. Moraes, F.N. Gava, A.C.M. Omoto, C.A.A. Silva, F. Brognara, L. Alflen, V. Brazão, R.P. Colato, J.C. do Prado, Jr, A.P. Ford, H.C. Salgado, and J.F.R. Paton. (2023). P2X3 receptor antagonism attenuates the progression of heart failure. Nat Commun 14: 1725.
Leeson, H.C., M.A. Kasherman, T. Chan-Ling, M.D. Lovelace, J.C. Brownlie, K.M. Toppinen, B.J. Gu, and M.W. Weible, 2nd. (2018). P2X7 Receptors Regulate Phagocytosis and Proliferation in Adult Hippocampal and SVZ Neural Progenitor Cells: Implications for Inflammation in Neurogenesis. Stem Cells. [Epub: Ahead of Print]
Leeson, H.C., T. Chan-Ling, M.D. Lovelace, J.C. Brownlie, B.J. Gu, and M.W. Weible. (2019). P2X7 receptor signaling during adult hippocampal neurogenesis. Neural Regen Res 14: 1684-1694.
Li, G.H. (2018). Exploring conformational states and helical packings in the P2X receptor transmembrane domain by molecular dynamics simulation. J Biol Phys. [Epub: Ahead of Print]
Li, M., T. Kawate, S.D. Silberberg, and K.J. Swartz. (2010). Pore-opening mechanism in trimeric P2X receptor channels. Nat Commun 1: 44.
Li, Q., X. Luo, and S. Muallem. (2005). Regulation of the P2X7 receptor permeability to large molecules by extracellular Cl- and Na+. J. Biol. Chem. 280: 26922-26927.
Liang, X., H. Xu, C. Li, S. Yin, T. Xu, J. Liu, and Z. Li. (2013). Functional Identification of Close Proximity Amino Acid Side Chains within the Transmembrane-Spanning Helixes of the P2X2 Receptor. PLoS One 8: e70629.
Lin, Y.Y., Y. Lu, C.Y. Li, X.F. Ma, M.Q. Shao, Y.H. Gao, Y.Q. Zhang, H.N. Jiang, Y. Liu, Y. Yang, L.D. Huang, P. Cao, H.S. Wang, J. Wang, and Y. Yu. (2024). Finely ordered intracellular domain harbors an allosteric site to modulate physiopathological function of P2X3 receptors. Nat Commun 15: 7652.
Liu, H.Y., A.M. Pappa, A. Pavia, C. Pitsalidis, Q. Thiburce, A. Salleo, R.M. Owens, and S. Daniel. (2020). Self-assembly of mammalian cell membranes on bioelectronic devices with functional transmembrane proteins. Langmuir. [Epub: Ahead of Print]
Liu, S., Y. Zhang, G. Li, and S. Liang. (2025). P2 purinergic signaling and pruritus. Neuropharmacology 275: 110497.
Lu, H., D. Burns, P. Garnier, G. Wei, K. Zhu, and W. Ying. (2007). P2X7 receptors mediate NADH transport across the plasma membranes of astrocytes. Biochem. Biophys. Res. Commun. 362: 946-950.
Ludlow, M.J., L. Durai, and S.J. Ennion. (2009). Functional characterization of intracellular Dictyostelium discoideum P2X receptors. J. Biol. Chem. 284: 35227-35239.
Mager, P.P., A. Weber, and P. Illes. (2004). Bridging the gap between structural bioinformatics and receptor research: the membrane-embedded, ligand-gated, P2X glycoprotein receptor. Curr Top Med Chem 4: 1657-1705.
Mansoor, S.E., W. Lü, W. Oosterheert, M. Shekhar, E. Tajkhorshid, and E. Gouaux. (2016). X-ray structures define human P2X3 receptor gating cycle and antagonist action. Nature. [Epub: Ahead of Print]
Markwardt, F. (2020). Human P2X7 receptors - Properties of single ATP-gated ion channels. Biochem Pharmacol 114307. [Epub: Ahead of Print]
Marques-da-Silva, C., M.M. Chaves, J.C. Rodrigues, S. Corte-Real, R. Coutinho-Silva, and P.M. Persechini. (2011). Differential modulation of ATP-induced P2X7-associated permeabilities to cations and anions of macrophages by infection with Leishmania amazonensis. PLoS One 6: e25356.
Matyśniak, D., M. Oslislok, and P. Pomorski. (2022). P2X7 receptor in normal and cancer cells in the perspective of nucleotide signaling. Acta Biochim Pol. [Epub: Ahead of Print]
Matyśniak, D., N. Nowak, and P. Pomorski. (2020). P2X7 receptor activity landscape in rat and human glioma cell lines. Acta Biochim Pol 67: 7-14.
McCleskey E.W. and M.S. Gold. (1999). Ion channels of nociception. Annu. Rev. Physiol. 61: 835-856.
Mikolajewicz, N., D. Smith, S.V. Komarova, and A. Khadra. (2021). High-affinity P2Y2 and low-affinity P2X7 receptor interaction modulates ATP-mediated calcium signaling in murine osteoblasts. PLoS Comput Biol 17: e1008872.
Minato, Y., S. Suzuki, T. Hara, Y. Kofuku, G. Kasuya, Y. Fujiwara, S. Igarashi, E. Suzuki, O. Nureki, M. Hattori, T. Ueda, and I. Shimada. (2016). Conductance of P2X4 purinergic receptor is determined by conformational equilibrium in the transmembrane region. Proc. Natl. Acad. Sci. USA 113: 4741-4746.
North, R.A. (2002). Molecular physiology of P2X receptors. Physiol. Rev. 82: 1013-1067.
North, R.A. (1996). Families of ion channels with two hydrophobic segments. Curr. Opin. Cell Biol. 8: 474-483.
Pacheco, P.A.F., J.V. Faria, A.C. Silva, N.L. von Ranke, R.C. Silva, C.R. Rodrigues, D.R. da Rocha, and R.X. Faria. (2023). In silico and pharmacological study of N,S-acetal juglone derivatives as inhibitors of the P2X7 receptor-promoted in vitro and in vivo inflammatory response. Biomed Pharmacother 162: 114608.
Padilla, K., D. Gonzalez-Mendoza, L.C. Berumen, J.E. Escobar, R. Miledi, and G. García-Alcocer. (2016). Differential gene expression patterns and colocalization of ATP-gated P2X6/P2X4 ion channels during rat small intestine ontogeny. Gene Expr Patterns 21: 81-88.
Pasqualetto, G., A. Brancale, and M.T. Young. (2018). The Molecular Determinants of Small-Molecule Ligand Binding at P2X Receptors. Front Pharmacol 9: 58.
Pierdominici-Sottile, G., L. Moffatt, and J. Palma. (2016). The Dynamic Behavior of the P2X4 Ion Channel in the Closed Conformation. Biophys. J. 111: 2642-2650.
Pippel, A., M. Stolz, R. Woltersdorf, A. Kless, G. Schmalzing, and F. Markwardt. (2017). Localization of the gate and selectivity filter of the full-length P2X7 receptor. Proc. Natl. Acad. Sci. USA 114: E2156-E2165.
Popova, M., L. Rodriguez, J.R. Trudell, S. Nguyen, M. Bloomfield, D.L. Davies, and L. Asatryan. (2020). Residues in Transmembrane Segments of the P2X4 Receptor Contribute to Channel Function and Ethanol Sensitivity. Int J Mol Sci 21:.
Pupovac, A. and R. Sluyter. (2016). Roles of extracellular nucleotides and P2 receptors in ectodomain shedding. Cell Mol Life Sci. [Epub: Ahead of Print]
Qiang, Y.T., P.P. Wu, X. Liu, L. Peng, L.K. Zhao, Y.T. Chen, Z.B. Gao, Q. Zhao, and K. Chen. (2025). Structural basis of the multiple ligand binding mechanisms of the P2X1 receptor. Acta Pharmacol Sin 46: 2564-2573.
Ren, C., Y.K. Mou, X.Y. Song, S.Z. Wei, H.R. Wang, Y. Wang, W.B. Zhang, B. Li, and X.C. Song. (2023). P2X7 receptor of microglia in olfactory bulb mediates the pathogenesis of olfactory dysfunction in a mouse model of allergic rhinitis. FASEB J. 37: e22955.
Reyes-Espinosa, F., M.G. Nieto-Pescador, V. Bocanegra-García, E. Lozano-Guzmán, and G. Rivera. (2020). In Silico Analysis of FDA Drugs as P2X4 Modulators for the Treatment of Alcohol Use Disorder. Mol Inform. [Epub: Ahead of Print]
Roberts, E., A. Charras, G. Hahn, and C.M. Hedrich. (2024). An improved understanding of pediatric chronic nonbacterial osteomyelitis pathophysiology informs current and future treatment. J Bone Miner Res 39: 1523-1538.
Rodionova, I.A., F. Heidari Tajabadi, Z. Zhang, D.A. Rodionov, and M.H. Saier, Jr. (2019). A Riboflavin Transporter in Bdellovibrio exovorous JSS. J. Mol. Microbiol. Biotechnol. 1-8. [Epub: Ahead of Print]
Roger, S., P. Pelegrin, and A. Surprenant. (2008). Facilitation of P2X7 receptor currents and membrane blebbing via constitutive and dynamic calmodulin binding. J. Neurosci. 28: 6393-6401.
Rokic, M.B., S.S. Stojilkovic, V. Vavra, P. Kuzyk, V. Tvrdonova, and H. Zemkova. (2013). Multiple Roles of the Extracellular Vestibule Amino Acid Residues in the Function of the Rat P2X4 Receptor. PLoS One 8: e59411.
Rokic, M.B., V. Tvrdoňová, V. Vávra, M. Jindřichová, T. Obšil, S.S. Stojilkovic, and H. Zemková. (2010). Roles of conserved ectodomain cysteines of the rat P2X4 purinoreceptor in agonist binding and channel gating. Physiol Res 59: 927-935.
Rupert, C., C.D. Aversana, L. Mosca, V. Montanaro, D. Arcaniolo, M. De Sio, A. Bilancio, L. Altucci, W. Palinski, R. Pili, and F. de Nigris. (2023). Therapeutic targeting of P2X4 receptor and mitochondrial metabolism in clear cell renal carcinoma models. J Exp Clin Cancer Res 42: 134.
Rupert, M., A. Bhattacharya, S. Sivcev, M. Knezu, J. Cimicka, and H. Zemkova. (2023). Identification of residues in the first transmembrane domain of the P2X7 that regulate receptor trafficking, sensitization and dye uptake function. J Neurochem. [Epub: Ahead of Print]
Rupert, M., A. Bhattacharya, V.T. Stillerova, M. Jindrichova, A. Mokdad, E. Boué-Grabot, and H. Zemkova. (2020). Role of Conserved Residues and F322 in the Extracellular Vestibule of the Rat P2X7 Receptor in Its Expression, Function and Dye Uptake Ability. Int J Mol Sci 21:.
Ryoden, Y., T. Fujii, K. Segawa, and S. Nagata. (2020). Functional Expression of the P2X7 ATP Receptor Requires Eros. J Immunol 204: 559-568.
Sadovnick, A.D., B.J. Gu, A.L. Traboulsee, C.Q. Bernales, M. Encarnacion, I.M. Yee, M.G. Criscuoli, X. Huang, A. Ou, C.J. Milligan, S. Petrou, J.S. Wiley, and C. Vilariño-Güell. (2017). Purinergic receptors P2RX4 and P2RX7 in familial multiple sclerosis. Hum Mutat. [Epub: Ahead of Print]
Salahuddin, M.M., G.A. Omran, M.W. Helmy, and M.E. Houssen. (2021). Effect of Regorafenib on P2X7 Receptor Expression and Different Oncogenic Signaling Pathways in a Human Breast Cancer Cell Line: A Potential of New Insight of the Antitumor Effects of Regorafenib. Curr Issues Mol Biol 43: 2199-2209.
Samways DS., Khakh BS. and Egan TM. (2012). Allosteric Modulation of Ca2+ flux in Ligand-gated Cation Channel (P2X4) by Actions on Lateral Portals. J Biol Chem. 287(10):7594-602.
Samways, D.S., B.S. Khakh, S. Dutertre, and T.M. Egan. (2011). Preferential use of unobstructed lateral portals as the access route to the pore of human ATP-gated ion channels (P2X receptors). Proc. Natl. Acad. Sci. USA 108: 13800-13805.
Schäfer, W., T. Stähler, C. Pinto Espinoza, W. Danquah, J.H. Knop, B. Rissiek, F. Haag, and F. Koch-Nolte. (2022). Origin, distribution, and function of three frequent coding polymorphisms in the gene for the human P2X7 ion channel. Front Pharmacol 13: 1033135.
Schwarz, N., L. Drouot, A. Nicke, R. Fliegert, O. Boyer, A.H. Guse, F. Haag, S. Adriouch, and F. Koch-Nolte. (2012). Alternative splicing of the N-terminal cytosolic and transmembrane domains of P2X7 controls gating of the ion channel by ADP-ribosylation. PLoS One 7: e41269.
Shibata, M., E. Ishizaki, T. Zhang, M. Fukumoto, A. Barajas-Espinosa, T. Li, and D.G. Puro. (2018). Purinergic Vasotoxicity: Role of the Pore/Oxidant/K Channel/Ca Pathway in P2X-Induced Cell Death in Retinal Capillaries. Vision (Basel) 2:.
Silberberg, S.D., T.H. Chang, and K.J. Swartz. (2005). Secondary structure and gating rearrangements of transmembrane segments in rat P2X4 receptor channels. J Gen Physiol 125: 347-359.
Sivcev, S., B. Slavikova, M. Ivetic, M. Knezu, E. Kudova, and H. Zemkova. (2020). Lithocholic acid inhibits P2X2 and potentiates P2X4 receptor channel gating. J Steroid Biochem Mol Biol 105725. [Epub: Ahead of Print]
Sivcev, S., E. Kudova, and H. Zemkova. (2023). Neurosteroids as positive and negative allosteric modulators of ligand-gated ion channels: P2X receptor perspective. Neuropharmacology 234: 109542.
Skarratt, K.K., B.J. Gu, M.D. Lovelace, C.J. Milligan, L. Stokes, R. Glover, S. Petrou, J.S. Wiley, and S.J. Fuller. (2020). A P2RX7 single nucleotide polymorphism haplotype promotes exon 7 and 8 skipping and disrupts receptor function. FASEB J. [Epub: Ahead of Print]
Smart, M.L., B. Gu, R.G. Panchal, J. Wiley, B. Cromer, D.A. Williams, and S. Petrou. (2003). P2X7 receptor cell surface expression and cytolytic pore formation are regulated by a distal C-terminal region. J. Biol. Chem. 278: 8853-8860.
Soto, F., M. Garcia-Guzman, and W. Stühmer. (1997). Cloned ligand-gated channels activated by extracellular ATP (P2X receptors). J. Membr. Biol. 160: 91-100.
Stojilkovic, S.S., Z. Yan, T. Obsil, and H. Zemkova. (2010). Structural insights into the function of P2X4: an ATP-gated cation channel of neuroendocrine cells. Cell Mol Neurobiol 30: 1251-1258.
Sugiyama, T., M. Kobayashi, H. Kawamura, Q. Li, D.G. Puro, and M. Kobayshi. (2004). Enhancement of P2X(7)-induced pore formation and apoptosis: an early effect of diabetes on the retinal microvasculature. Invest Ophthalmol Vis Sci 45: 1026-1032.
Sun, L.F., Y. Liu, J. Wang, L.D. Huang, Y. Yang, X.Y. Cheng, Y.Z. Fan, M.X. Zhu, H. Liang, Y. Tian, H.S. Wang, C.R. Guo, and Y. Yu. (2019). Altered allostery of the left flipper domain underlies the weak ATP response of rat P2X5 receptors. J. Biol. Chem. 294: 19589-19603.
Sun, S., D. Gong, R. Liu, R. Wang, D. Chen, T. Yuan, S. Wang, C. Xing, Y. Lv, G. Du, and L. Fang. (2023). Puerarin Inhibits NLRP3-Caspase-1-GSDMD-Mediated Pyroptosis via P2X7 Receptor in Cardiomyocytes and Macrophages. Int J Mol Sci 24:.
Tam, S.W., K. Huffer, M. Li, and K.J. Swartz. (2023). Ion permeation pathway within the internal pore of P2X receptor channels. Elife 12:.
Townsend-Nicholson, A., B.F. King, S.S. Wildman, and G. Burnstock. (1999). Molecular cloning, functional characterization and possible cooperativity between the murine P2X4 and P2X4a receptors. Brain Res Mol Brain Res 64: 246-254.
Vial, C., J.A. Roberts, and R.J. Evans. (2004). Molecular properties of ATP-gated P2X receptor ion channels. Trends Pharmacol Sci 25: 487-493.
Wanasuntronwong, A., S. Kaewsrisung, N. Lakkhanachatpan, R. Meepong, T. Arayapisit, and M. Tantisira. (2024). Standardized Centella asiatica extract ECa 233 alleviates pain hypersensitivity by modulating P2X3 in trigeminal neuropathic pain. J Appl Oral Sci 32: e20230337.
Wann, S.R., H.R. Lo, Y.T. Chang, J.B. Liao, Z.H. Wen, and P.L. Chi. (2023). P2X7 receptor blockade reduces pyroptotic inflammation and promotes phagocytosis in Vibrio vulnificus infection. J Cell Physiol. [Epub: Ahead of Print]
Wen, H. and R.J. Evans. (2011). Contribution of the intracellular C terminal domain to regulation of human P2X1 receptors for ATP by phorbol ester and Gq coupled mGlu(1α) receptors. Eur J Pharmacol 654: 155-159.
Zech, A., B. Wiesler, C.K. Ayata, T. Schlaich, T. Dürk, M. Hoßfeld, N. Ehrat, S. Cicko, and M. Idzko. (2016). P2rx4 deficiency in mice alleviates allergen-induced airway inflammation. Oncotarget 7: 80288-80297.
Zelentsova, A.S., A.V. Deykin, V.O. Soldatov, A.A. Ulezko, A.Y. Borisova, V.S. Belyaeva, M.Y. Skorkina, and P.R. Angelova. (2022). P2X7 Receptor and Purinergic Signaling: Orchestrating Mitochondrial Dysfunction in Neurodegenerative Diseases. eNeuro 9:.
Zelentsova, A.S., M.Y. Skorkina, and A.V. Deykin. (2025). The P2X3 receptor blocker AF-353 (Ro-4) reduces bioenergetic index of a primary mixed culture of hippocampal neurons. Biomed Khim 71: 137-145.
Zemkova H., Khadra A., Rokic MB., Tvrdonova V., Sherman A. and Stojilkovic SS. (2015). Allosteric regulation of the P2X4 receptor channel pore dilation. Pflugers Arch. 467(4):713-26.
Zhang, C.M., X. Huang, H.L. Lu, X.M. Meng, N.N. Song, L. Chen, Y.C. Kim, J. Chen, and W.X. Xu. (2019). Diabetes-induced damage of gastric nitric oxide neurons mediated by P2X7R in diabetic mice. Eur J Pharmacol 851: 151-160. [Epub: Ahead of Print]
Zhang, J., Y. Gu, J.H. Guan, X. Wu, and B.A. Chen. (2025). [Clinical Significance of XPO1 High Expression in Diffuse Large B-Cell Lymphoma and Its Mechanism]. Zhongguo Shi Yan Xue Ye Xue Za Zhi 33: 393-406.